Organism: Parastagonospora nodorum (strain SN15 / ATCC MYA-4574 / FGSC 10173) (Glume blotch fungus) (Phaeosphaeria nodorum)

Sub-pathway: 3,4-dihydroxybenzoate from 3-dehydroquinate
Step 1 of 2: Catabolic 3-dehydroquinase, gene qutE, UniProt Q0U9X3, EC 4.2.1.10
  3-dehydroquinate = 3-dehydroshikimate + H2O [RHEA:21096]
  Function: Is involved in the catabolism of quinate. Allows the utilization of quinate as carbon source via the beta-ketoadipate pathway.
  Evidence for the pathway: by sequence model

Pathway: 3,4-dihydroxybenzoate biosynthesis (aromatic compound metabolism) in Parastagonospora nodorum (strain SN15 / ATCC MYA-4574 / FGSC 10173) (Glume blotch fungus) (Phaeosphaeria nodorum).
